Pathway figure: Model explaining how RSV may mediate energy homeostasis and lifespan expansion in Ppt1-KO mice
Paper: Disruption of adaptive energy metabolism and elevated ribosomal p-S6K1 levels contribute to INCL pathogenesis: partial rescue by resveratrol. Hui Wei, et al. Hum Mol Genet. 2011 Mar 15;20(6):1111-1121. PMC3043662, Figure 5

Caption: A model explaining how RSV may mediate energy homeostasis and lifespan expansion in Ppt1-KO mice. Increased ER and oxidative stresses lead to neuronal apoptosis (left upper). Oxidative stress reduces the levels of p-AMPK (phosphorylated-AMPK) most likely by inhibiting the protein kinase, LKB1 that is known to phosphorylate AMPK. Down-regulation of p-AMPK reduces the level and activation of SIRT1, which in turn reduces PGC-1α. As a result, expression of genes down-stream from PGC-1α is down-regulated disrupting energy homeostasis. Down-regulation of p-AMPK levels also stimulates PI3K (phosphatidylinositol 3-kinase), which in turn activates Akt. The activation of Akt leads to the phosphorylation and activation of mTOR (mammalian target of rapamycin) that is known to phosphorylate S6K1 (ribosomal S6 protein kinase 1). Increased p-S6K1 levels inversely correlates with lifespan (). RSV, an SIRT1-activator and an antioxidant polyphenol, not only reduces oxidative stress but also increases p-AMPK levels most likely by stimulating LKB1. Thus, RSV stimulates the PGC-1α level that increases the expression of genes down-stream of PGC-1α. Activated SIRT1 may also enhance p-AMPK levels. By increasing the p-AMPK levels, RSV also suppresses activation of PI3K/Akt pathway of mTOR activation, which decreases the p-S6K1 levels, thereby increasing lifespan. Therefore, by stimulating p-AMPK/SIRT1/PGC-1α signaling pathway and suppressing p-S6K1 levels, RSV improves energy homeostasis in neurons and in other cell types in the Ppt1-KO mice and causes a small increase in lifespan. As suggested by the results obtained from INCL fibroblasts, RSV may have similar beneficial effects on INCL patients.
